Xyloglucans-Galactose-2 (cpd28358) in ModelSEED biochemistry

formula C44H72O38R2, charge 0; SMILES *O[C@@H]1O[C@H](CO)[C@@H](O[C@@H]2O[C@H](CO[C@H]3OC[C@@H](O)[C@H](O)[C@H]3O)[C@@H](O[C@@H]3O[C@H](CO[C@H]4OC[C@@H](O)[C@H](O)[C@H]4O[C@@H]4O[C@H](O)[C@H](O)[C@H](O)[C@H]4O)[C@@H](O[C@@H]4O[C@H](CO[C@H]5OC[C@@H](O)[C@H](O)[C@H]5O)[C@@H](O*)[C@H](O)[C@H]4O)[C@H](O)[C@H]3O)[C@H](O)[C@H]2O)[C@H](O)[C@H]1O

Synonyms: a xyloglucan with galactose side chain at position 2; an XLXG xylogulcan

MetaCyc Xyloglucans-Galactose-2

Formed in:
- UDP-galactose + Xyloglucans-Xylose <=> UDP + Xyloglucans-Galactose-2 (rxn22882)
- Xyloglucans-Xylose + UDP-D-galactopyranose <=> UDP + Xyloglucans-Galactose-2 (rxn47951)
Consumed in:
- UDP-galactose + Xyloglucans-Galactose-2 <=> UDP + H+ + Xyloglucans-Galactose-23 (rxn22883)
- Xyloglucans-Galactose-2 + UDP-D-galactopyranose <=> UDP + H+ + Xyloglucans-Galactose-23 (rxn42057)